Organism: Mus musculus
Source: miRTarBase
Content: experimentally tested microRNA to target interactions; genes are those of the organism named

Weak evidence from HITS-CLIP聽, PMID 24038734 (1):
Tmem127

microRNA: hsa-miR-152-3p
